a ganglioside GD1b (d18:1(4E)) + GDP-beta-L-fucose = a ganglioside Fuc-GD1b (d18:1(4E)) + GDP + H(+)
Rhea reaction RHEA:77691

Left side:
- a ganglioside GD1b (d18:1(4E)) [β-Gal-(1→3)-β-GalNAc-(1→4)-[α-Neu5Ac-(2→8)-α-Neu5Ac-(2→3)]-β-Gal-(1→4)-β-Glc-(1↔1')-Cer(2−)]: CHEBI:87785; formula C67H111N4O39R, charge -2; SMILES *C(=O)N[C@@H](CO[C@@H]1O[C@H](CO)[C@@H](O[C@@H]2O[C@H](CO)[C@H](O[C@@H]3O[C@H](CO)[C@H](O)[C@H](O[C@@H]4O[C@H](CO)[C@H](O)[C@H](O)[C@H]4O)[C@H]3NC(C)=O)[C@H](O[C@]3(C(=O)[O-])C[C@H](O)[C@@H](NC(C)=O)[C@H]([C@H](O)[C@@H](CO)O[C@]4(C(=O)[O-])C[C@H](O)[C@@H](NC(C)=O)[C@H]([C@H](O)[C@H](O)CO)O4)O3)[C@H]2O)[C@H](O)[C@H]1O)[C@H](O)/C=C/CCCCCCCCCCCCC
- GDP-beta-L-fucose [GDP-β-L-fucose(2−)]: CHEBI:57273; formula C16H23N5O15P2, charge -2; SMILES C[C@@H]1O[C@H](OP(=O)([O-])OP(=O)([O-])OC[C@H]2O[C@@H](n3cnc4c(=O)[nH]c(N)nc43)[C@H](O)[C@@H]2O)[C@@H](O)[C@H](O)[C@@H]1O
Right side:
- a ganglioside Fuc-GD1b (d18:1(4E)) [α-L-fucosyl-(1→2)-β-D-galactosyl-(1→3)-N-acetyl-β-D-galactosaminyl-(1→4)-[N-acetyl-α-neuraminosyl-(2→8)-N-acetyl-α-neuraminosyl-(2→3)]-β-D-galactosyl-(1→4)-β-D-glucosyl-(1↔1')-ceramide(d18:1(4E))(2−)]: CHEBI:141759; formula C73H121N4O43R, charge -2; SMILES *C(=O)N[C@@H](CO[C@@H]1O[C@H](CO)[C@@H](O[C@@H]2O[C@H](CO)[C@H](O[C@@H]3O[C@H](CO)[C@H](O)[C@H](O[C@@H]4O[C@H](CO)[C@H](O)[C@H](O)[C@H]4O[C@@H]4O[C@@H](C)[C@@H](O)[C@@H](O)[C@@H]4O)[C@H]3NC(C)=O)[C@H](O[C@]3(C(=O)[O-])C[C@H](O)[C@@H](NC(C)=O)[C@H]([C@H](O)[C@@H](CO)O[C@]4(C(=O)[O-])C[C@H](O)[C@@H](NC(C)=O)[C@H]([C@H](O)[C@H](O)CO)O4)O3)[C@H]2O)[C@H](O)[C@H]1O)[C@H](O)/C=C/CCCCCCCCCCCCC
- GDP [GDP(3−)]: CHEBI:58189; formula C10H12N5O11P2, charge -3; SMILES Nc1nc2c(ncn2[C@@H]2O[C@H](COP(=O)([O-])OP(=O)([O-])[O-])[C@@H](O)[C@H]2O)c(=O)[nH]1
- H(+) [hydron]: CHEBI:15378; formula H, charge 1; SMILES [H+]
Reaction SMILES (left to right): *C(=O)N[C@@H](CO[C@@H]1O[C@H](CO)[C@@H](O[C@@H]2O[C@H](CO)[C@H](O[C@@H]3O[C@H](CO)[C@H](O)[C@H](O[C@@H]4O[C@H](CO)[C@H](O)[C@H](O)[C@H]4O)[C@H]3NC(C)=O)[C@H](O[C@]3(C(=O)[O-])C[C@H](O)[C@@H](NC(C)=O)[C@]([H])([C@H](O)[C@@H](CO)O[C@]4(C(=O)[O-])C[C@H](O)[C@@H](NC(C)=O)[C@]([H])([C@H](O)[C@H](O)CO)O4)O3)[C@H]2O)[C@H](O)[C@H]1O)[C@H](O)/C=C/CCCCCCCCCCCCC.C[C@@H]1O[C@H](OP(=O)([O-])OP(=O)([O-])OC[C@H]2O[C@@H](N3/C=N\C4=C3N=C(N)NC4=O)[C@H](O)[C@@H]2O)[C@@H](O)[C@H](O)[C@@H]1O>>*C(=O)N[C@@H](CO[C@@H]1O[C@H](CO)[C@@H](O[C@@H]2O[C@H](CO)[C@H](O[C@@H]3O[C@H](CO)[C@H](O)[C@H](O[C@@H]4O[C@H](CO)[C@H](O)[C@H](O)[C@H]4O[C@@H]4O[C@@H](C)[C@@H](O)[C@@H](O)[C@@H]4O)[C@H]3NC(C)=O)[C@H](O[C@]3(C(=O)[O-])C[C@H](O)[C@@H](NC(C)=O)[C@]([H])([C@H](O)[C@@H](CO)O[C@]4(C(=O)[O-])C[C@H](O)[C@@H](NC(C)=O)[C@]([H])([C@H](O)[C@H](O)CO)O4)O3)[C@H]2O)[C@H](O)[C@H]1O)[C@H](O)/C=C/CCCCCCCCCCCCC.NC1=NC2=C(N=CN2[C@@H]2O[C@H](COP(=O)([O-])OP(=O)([O-])[O-])[C@@H](O)[C@H]2O)C(=O)N1.[H+]
Status: approved, chemically balanced.
Specific form of: a ganglioside GD1b + GDP-beta-L-fucose = a ganglioside Fuc-GD1b + GDP + H(+) (RHEA:48324)

Literature: PMID:11368156
